Type: small molecule
Organism: Homo sapiens

Targets:
1. [this small molecule] up-regulates the quantity of acetoacetyl-CoA(4-) (small molecule) as its precursor. PMID 37356666

Regulator: acetoacetate
Identifier: ChEBI:13705